Data on one enzyme class from the literature (BRENDA) (part 2 of 2)

Localisation:
- the enzyme has a secretory signal sequence at the N-terminus; Pagrus major [Yoshida 2013]

Source tissue:
- absent from normal vessels, but abundant in unstable atherosclerotic plaques; Homo sapiens [Kanse 2008]
- analysis of the tissue distribution of enzyme mRNA, the enzyme is synthesized in hepatopancreas and carried to the muscle, kidney, heart and ovary via the bloodstream in the red sea bream; Pagrus major [Yoshida 2013]
- plasminogen activator inhibitor-1-FSAP complexes in addition to high levels of extracellular RNA in bronchoalveolar lavage fluids from patients with acute respiratory distress syndrome; Homo sapiens [Wygrecka 2007]
- weak expression in dentritic cells, absent from vascular smooth muscle cells and HUVEC cells; Homo sapiens [Parahuleva 2008]
- artery (FSAP expression in stable and especially unstable coronary atherosclerotic lesions. FSAP mainly in inflammatory regions within the shoulders of the plaque surounding or located within the lipid core that is infiltrated by macrophages. Some FSAP present within fibrotic regions in the cap of the plaque. Tight colocalization of FSAP and uPA-presenting cells in all plaques. Colocalization also with CD11b/CD68. Also present in hypocellular- and lipid rich areas of atherosclerotic plaques in internal mammary arteries, absent from normal non-atherosclerotic arteries); Homo sapiens [Parahuleva 2008]
- artery (abundant in neointima and in arteriosclerotic carotid arteries, but not in normal arteries. Accumulation in unstable coronary atherosclerotic plaques with elevated RNA expression in patients with acute coronary syndromes); Homo sapiens [Etscheid 2008]
- blood (circulation of HABP as a zymogen); Homo sapiens [Etscheid 2008]
- blood plasma; Homo sapiens, Mus musculus, Pagrus major [Stephan 2008, Muhl 2009, Parahuleva 2010, Yamamichi 2011, Sidelmann 2011, Yoshida 2013, Sperling 2017, Byskov 2017, Kara 2017, Grasso 2018]
- heart; Pagrus major [Yoshida 2013]
- hepatocyte; Homo sapiens [Parahuleva 2010]
- hepatopancreas; Pagrus major [Yoshida 2013]
- HUVEC cell; Homo sapiens [Kanse 2012]
- kidney; Homo sapiens, Pagrus major [Romisch 2002, Yoshida 2013]
- liver; Homo sapiens [Romisch 2002, Parahuleva 2008]
- liver (produces the inactive zymogen); Homo sapiens [Kanse 2008]
- liver (synthesis of HABP); Homo sapiens [Etscheid 2008]
- lung (IL-8 can stimulate the expression of HABP mRNA in lung microvascular endothelial cells and in bronchial epithelial cells); Homo sapiens [Etscheid 2008]
- lymphocyte (weak expression); Homo sapiens [Parahuleva 2008]
- macrophage; Homo sapiens [Kanse 2008]
- macrophage (highly expressed in macrophages of atherosclerotic lesions); Homo sapiens [Parahuleva 2008]
- monocyte; Homo sapiens [Parahuleva 2008, Parahuleva 2010]
- monocyte (peripheral blood); Homo sapiens [Kanse 2008]
- muscle; Pagrus major [Yoshida 2013]
- ovary; Pagrus major [Yoshida 2013]
- pancreas; Homo sapiens [Romisch 2002]
- plasma; Homo sapiens, Bos taurus, Oryctolagus cuniculus, Equus sp. [Etscheid 2000, Romisch 2002, Etscheid 2002, Choi-Miura 2001a, Choi-Miura 2001b, Hunfeld 1999, Vostrov 2000, Muhl 2007, Shibamiya 2007, Kress 2006, Wygrecka 2007]
- plasma (circulation of FSAP); Homo sapiens [Kanse 2008]
- plasma (contains mostly 70 kDa precursor form); Homo sapiens [Choi-Miura 2001c]
- plasma (elevated protein and activity levels of HABP in the plasma and in the broncheoalveolar fluid of patients with acquired respiratory distress syndrome); Homo sapiens [Etscheid 2008]
- vascular smooth muscle cell; Homo sapiens [Kanse 2008]

Post-translational modification:
- glycoprotein; Homo sapiens [Choi-Miura 2001c, Choi-Miura 2004]
- glycoprotein (only N-terminal portion is glycosylated, 3.5% carbohydrate content represented by N-glucosamine, N-galactosamine, galactose, mannose, glucose and fucose); Homo sapiens [Kannemeier 2001]
- proteolytic modification (autoactivation leads to the typical protease two-chain pattern and subsequent degradation products); Homo sapiens [Kannemeier 2001]
- proteolytic modification (autocatalytic activation); Homo sapiens [Etscheid 2000]

Variants:
- fusion of a modified TSG-6 Link module with mutationally inactivated heparin-binding sequence and the Fc portion of human IgG1 (TSG-6-DELTAHep-Fc); Pagrus major [Yoshida 2013]
- the 1601GA genotype of the 1601 G/A polymorphism in the factor VII-activating protease gene expresses reduced levels of an alloenzyme with reduced pro-fibrinolytic activity. The relative increase in FSAP activity is significantly higher in women carrying the 1601GG genotype (63%) than in women carrying 1601GA genotype (50%) and is associated with an increased activation of factor VII; Homo sapiens [Sidelmann 2011]
- the DEGF-3 mutant shows diminished binding to and activation by heparin; Homo sapiens [Muhl 2009]
- E393Q (Marburg II single nucleotide polymorphism. Is not associated with altered enzymatic activity or any other changes in FSAP function); Homo sapiens [Kanse 2008]
- G511E (Marburg I mutant, underlies a polymorphism in the HABP2 gene, is found in 5-10% of the population. Is associated with an impaired pro-urikinase activation, and increased neointima formation correlated with reduced proteolysis of platlet derived growth factor-BB. The polymorphism is correlated with carotid stenosis and may contribute to the risk of venous thrombosis); Homo sapiens [Etscheid 2008]
- G534E (Marburg I single nucleotide polymorphism. Has a 5fold lower enzymatic activity. Is a weak activator of pro-uPA, ability to activate factor VII is unchanged. Is strongly linked to late complications of carotid stenosis, direct role in atherosclerosis, risk factor for cardiovascular disease in general, may be also associated with venous thromboembolism); Homo sapiens [Kanse 2008]
- G534E (the naturally occurring G534E-variant exhibits reduced proteolytic activity); Homo sapiens [Muhl 2009]

Subunits:
- the enzyme has a secretory signal sequence at the N-terminus, three epidermal growth factor-like domains, a kringle domain, and a trypsin-like serine protease domain; Pagrus major [Yoshida 2013]
- dimer (1 * 44000 + 1 * 30000, SDS-PAGE with 2-mercaptoethanol); Homo sapiens, Bos taurus, Oryctolagus cuniculus, Equus sp. [Vostrov 2000]
- dimer (1 * 50000 + 1 * 27000, SDS-PAGE, active form of enzyme); Homo sapiens [Choi-Miura 2001c]
- dimer (1 * 50000 + 1 * 30000, SDS-PAGE); Homo sapiens [Hunfeld 1999]
- heterodimer (1 * 50000 + 1 * 27000, active form after cleavage at Arg290 by autocatalytic action, subunits are linked by a disulfide bond); Homo sapiens [Choi-Miura 2004]

Molecular weight:
- 27000 Da (1 * 50000 + 1 * 27000, SDS-PAGE, active form of enzyme); Homo sapiens [Choi-Miura 2001c]
- 27000 Da (1 * 50000 + 1 * 27000, active form after cleavage at Arg290 by autocatalytic action, subunits are linked by a disulfide bond); Homo sapiens [Choi-Miura 2004]
- 30000 Da (1 * 44000 + 1 * 30000, SDS-PAGE with 2-mercaptoethanol); Homo sapiens, Bos taurus, Oryctolagus cuniculus, Equus sp. [Vostrov 2000]
- 30000 Da (1 * 50000 + 1 * 30000, SDS-PAGE); Homo sapiens [Hunfeld 1999]
- 44000 Da (1 * 44000 + 1 * 30000, SDS-PAGE with 2-mercaptoethanol); Homo sapiens, Bos taurus, Oryctolagus cuniculus, Equus sp. [Vostrov 2000]
- 50000 Da (1 * 50000 + 1 * 27000, SDS-PAGE, active form of enzyme); Homo sapiens [Choi-Miura 2001c]
- 50000 Da (1 * 50000 + 1 * 27000, active form after cleavage at Arg290 by autocatalytic action, subunits are linked by a disulfide bond); Homo sapiens [Choi-Miura 2004]
- 50000 Da (1 * 50000 + 1 * 30000, SDS-PAGE); Homo sapiens [Hunfeld 1999]
- 58000-60000 Da (nonreducing PAGE, proenzyme); Homo sapiens [Kannemeier 2001]
- 60000 Da (gel-filtration, proenzyme); Homo sapiens [Kannemeier 2001]
- 64000 Da; Homo sapiens [Romisch 2002]
- 64000 Da (SDS-PAGE, proenzyme); Homo sapiens [Kannemeier 2001]
- 64000 Da (Western blot analysis); Homo sapiens [Wygrecka 2007]
- 64000 Da (metabolic labelling and immunoprecipitation under non reducing conditions); Homo sapiens [Parahuleva 2008]
- 65000 Da; Homo sapiens [Etscheid 2008]
- 70000 Da (PAGE under non-denaturating conditions); Homo sapiens [Hunfeld 1999]
- 70000 Da (precursor form, SDS-PAGE); Homo sapiens [Choi-Miura 2001c]
- 70000 Da (proenzyme); Homo sapiens, Bos taurus, Oryctolagus cuniculus, Equus sp. [Vostrov 2000]
- 70000 Da (proenzyme, SDS-PAGE); Homo sapiens [Etscheid 2000]
- 77000 Da (proenzyme); Homo sapiens [Choi-Miura 2004]

pH optimum:
- 6; Homo sapiens [Etscheid 2000]
- 7.5; Homo sapiens [Choi-Miura 2001c]

Temperature optimum:
- 37 °C; Homo sapiens [Choi-Miura 2001c]

pI:
- 4.9; Homo sapiens [Romisch 2002]
- 4.9 (isoelectric focusing, pH gradient 3-7); Homo sapiens [Kannemeier 2001]

Thermal stability:
- 50 °C (inactivation above); Homo sapiens [Choi-Miura 2001c]

Cloning:
- expressed in HEK-293 cells; Homo sapiens [Parahuleva 2008]
- expressed in HUVEC cells. Subcutaneous systemic administration of SCID mice; Homo sapiens [Etscheid 2008]
- expression of recombinant FSAP-isoforms in HEK-293 cells; Homo sapiens [Muhl 2009]
- FSAP expressed in mouse models of atherosclerosis; Homo sapiens [Kanse 2008]
- gene HABP2, from hepatopancreas, DNA and amino acid sequence determination and analysis, phylogenetic analysis; Pagrus major [Yoshida 2013]

Purification:
- 95% purity; Homo sapiens [Kannemeier 2001]
- by affinity chromatography; Homo sapiens [Wygrecka 2007]
- homogeneity; Homo sapiens, Bos taurus, Oryctolagus cuniculus, Equus sp. [Vostrov 2000]
- purification with 6M urea yields the single-chain zymogen, whereas native conditions yield the activated two-chain form; Homo sapiens [Etscheid 2000]

Renaturation:
- complete recovery of enzyme activity within 2 min of incubation at 1 M urea after denaturation in 6M urea; Homo sapiens [Etscheid 2000]

Application:
- nucleic acids are cofactors for FSAP-mediated inhibition of platelet-derived growth factor-BB-induced cell proliferation and mitogen-activated protein kinase 44/42 phosphorylation in vascular smooth muscle cells. FSAP protects RNA from the actions of RNase; Homo sapiens [Shibamiya 2007]
- analysis (substrate Ala-Lys-Nle-Arg-7-amido-4-methylcoumarin can be used to measure FSAP activity in plasma); Homo sapiens [Kara 2017]
- medicine (FSAP accumulation in coronary atherosclerotic lesions, is due to either local synthesis by monocytes/macrophages, or uptake from the plasma due to plaque hemorrhage. Higher expression of FSAP in unstable plaques may destabilize plaque through reducing vascular smooth muscle cell proliferation/migration and altering the hemostatic balance); Homo sapiens [Parahuleva 2008]
- medicine (plays a role in physiologic function of the pericellular environment of the vasculature. Proteolytically inactivates growth factors. May regulate angiogenic processes, like neovascularisation during tissue remodelling, wound repair or tumor progression. May contribute to extravascular fibrin deposition and inflammatory processes in the injured lung); Homo sapiens [Etscheid 2008]
- medicine (proangiogenic potential of HABP, which, in combination with a profibrinolytic activity, directs the physiological function of this plasma protease to processes in which clot lysis, cell motility and neovascularisation are pivotal processes, e.g., in wound healing, tissue repair and tumour progession); Homo sapiens [Kress 2006]
- medicine (role in atherosclerosis, contributes to vascular fibroproliferative inflammatory diseases in the context of pericellular proteolysis of the extracellular matrix, growth factor activity and haemostasis); Homo sapiens [Kanse 2008]
- medicine (the G534E variant of FSAP is a risk locus for chronic hepatitis C virus(HCV)-induced liver fibrosis and cirrhosis by determining platelet-derived growth factor BB (PDGF-BB)mediated hepatic stellate cell proliferation through a single amino acid substitution in FSAP. FSAP G534E might be useful for risk stratification in patients with HCV infection); Homo sapiens [Wasmuth 2009]

Enzyme: EC 3.4.21.B1: hyaluronan-binding serine protease.
Names used:
- factor seven activating protease; Homo sapiens [Romisch 2002, Parahuleva 2008, Parahuleva 2010]
- factor VII activating protease; Homo sapiens, Mus musculus [Muhl 2009, Yamamichi 2011, Yamamoto 2011]
- factor VII-activating protease; Homo sapiens [Kannemeier 2001, Muhl 2007, Shibamiya 2007, Wygrecka 2007, Kanse 2008, Stephan 2008, Kanse 2012, Sidelmann 2011]
- FASP; Homo sapiens [Etscheid 2008]
- FSAP; Homo sapiens, Mus musculus [Romisch 2002, Kannemeier 2001, Parahuleva 2008, Muhl 2007, Shibamiya 2007, Wygrecka 2007, Kanse 2008, Stephan 2008, Muhl 2009, Parahuleva 2010, Kanse 2012, Yamamichi 2011, Sidelmann 2011]
- gelatinolytic serine proteinase; Pagrus major [Yoshida 2013]
- HABP; Homo sapiens [Etscheid 2005, Kress 2006, Etscheid 2008]
- HABP2; Pagrus major [Yoshida 2013]
- hyaluronan binding protein 2; Pagrus major [Yoshida 2013]
- hyaluronan-binding protease; Homo sapiens [Etscheid 2005, Kress 2006]
- hyaluronic acid-binding protease; Homo sapiens [Etscheid 2008]
- PHBP; Homo sapiens, Bos taurus, Oryctolagus cuniculus, Equus sp., Mus musculus [Romisch 2002, Choi-Miura 2001a, Choi-Miura 2001b, Choi-Miura 2001c, Vostrov 2000, Choi-Miura 2004, Yamamichi 2011, Yamamoto 2011]
- PHBSP; Homo sapiens [Etscheid 2000, Romisch 2002, Etscheid 2002]
- plasma hyaluronan-binding protein; Homo sapiens, Mus musculus [Choi-Miura 2004, Yamamichi 2011, Yamamoto 2011]
- S01.033 (Merops ID); Homo sapiens [Choi-Miura 2001c]

References:
[Etscheid 2000] Etscheid, M.; Hunfeld, A.; Konig, H.; Seitz, R.; Dodt, J. Activation of proPHBSP, the zymogen of a plasma hyaluronan binding serine protease, by an intermolecular autocatalytic mechanism (2000), Biol. Chem., 381, 1223-1231.
[Romisch 2002] Romisch, J. Factor VII activating protease (FSAP): a novel protease in hemostasis (2002), Biol. Chem., 383, 1119-1124.
[Etscheid 2002] Etscheid, M.; Beer, N.; Fink, E.; Seitz, R.; Johannes, D. The hyaluronan-binding serine protease from human plasma cleaves HMW and LMW kininogen and releases bradykinin (2002), Biol. Chem., 383, 1633-1643.
[Choi-Miura 2001a] Choi-Miura, N.H.; Yoda, M.; Saito, K.; Takahashi, K.; Tomita, M. Identification of the substrates for plasma hyaluronan binding protein (2001), Biol. Pharm. Bull., 24, 140-143.
[Choi-Miura 2001b] Choi-Miura, N.H.; Saito, K.; Takahashi, K.; Yoda, M.; Tomita, M. Regulation mechanism of the serine protease activity of plasma hyaluronan binding protein (2001), Biol. Pharm. Bull., 24, 221-225.
[Choi-Miura 2001c] Choi-Miura, N.H.; Takahashi, K.; Yoda, M.; Saito, K.; Mazda, T.; Tomita, M. Proteolytic activation and inactivation of the serine protease activity of plasma hyaluronan binding protein (2001), Biol. Pharm. Bull., 24, 448-452.
[Kannemeier 2001] Kannemeier, C.; Feussner, A.; Stohr, H.A.; Weisse, J.; Preissner, K.T.; Romisch, J. Factor VII and single-chain plasminogen activator-activating protease: activation and autoactivation of the proenzyme (2001), Eur. J. Biochem., 268, 3789-3796.
[Hunfeld 1999] Hunfeld, A.; Etscheid, M.; Konig, H.; Seitz, R.; Dodt, J. Detection of a novel plasma serine protease during purification of vitamin K-dependent coagulation factors (1999), FEBS Lett., 456, 290-294.
[Vostrov 2000] Vostrov, A.A.; Quitschke, W.W. Plasma hyaluronan-binding protein is a serine protease (2000), J. Biol. Chem., 275, 22978-22985.
[Etscheid 2005] Etscheid, M.; Beer, N.; Dodt, J. The hyaluronan-binding protease upregulates ERK1/2 and PI3K/Akt signalling pathways in fibroblasts and stimulates cell proliferation and migration (2005), Cell. Signal., 17, 1486-1494.
[Choi-Miura 2004] Choi-Miura, N.H. Novel human plasma proteins, IHRP (acute phase protein) and PHBP (serine protease), which bind to glycosaminoglycans (2004), Curr. Med. Chem. Cardiovasc. Hematol. Agents, 2, 239-248.
[Parahuleva 2008] Parahuleva, M.S.; Kanse, S.M.; Parviz, B.; Barth, A.; Tillmanns, H.; Bohle, R.M.; Sedding, D.G.; Hoelschermann, H. Factor Seven Activating Protease (FSAP) expression in human monocytes and accumulation in unstable coronary atherosclerotic plaques (2008), Atherosclerosis, 196, 164-171.
[Muhl 2007] Muhl, L.; Nykjaer, A.; Wygrecka, M.; Monard, D.; Preissner, K.T.; Kanse, S.M. Inhibition of PDGF-BB by Factor VII-activating protease (FSAP) is neutralized by protease nexin-1, and the FSAP-inhibitor complexes are internalized via LRP (2007), Biochem. J., 404, 191-196.
[Shibamiya 2007] Shibamiya, A.; Muhl, L.; Tannert-Otto, S.; Preissner, K.T.; Kanse, S.M. Nucleic acids potentiate Factor VII-activating protease (FSAP)-mediated cleavage of platelet-derived growth factor-BB and inhibition of vascular smooth muscle cell proliferation (2007), Biochem. J., 404, 45-50.
[Kress 2006] Kress, J.A.; Seitz, R.; Dodt, J.; Etscheid, M. Induction of intracellular signalling in human endothelial cells by the hyaluronan-binding protease involves two distinct pathways (2006), Biol. Chem., 387, 1275-1283.
[Etscheid 2008] Etscheid, M.; Kress, J.; Seitz, R.; Dodt, J. The hyaluronic acid-binding protease: a novel vascular and inflammatory mediator? (2008), Int. Immunopharmacol., 8, 166-170.
[Wygrecka 2007] Wygrecka, M.; Morty, R.E.; Markart, P.; Kanse, S.M.; Andreasen, P.A.; Wind, T.; Guenther, A.; Preissner, K.T. Plasminogen activator inhibitor-1 is an inhibitor of factor VII-activating protease in patients with acute respiratory distress syndrome (2007), J. Biol. Chem., 282, 21671-21682.
[Kanse 2008] Kanse, S.M.; Parahuleva, M.; Muhl, L.; Kemkes-Matthes, B.; Sedding, D.; Preissner, K.T. Factor VII-activating protease (FSAP): vascular functions and role in atherosclerosis (2008), Thromb. Haemost., 99, 286-289.
[Stephan 2008] Stephan, S.; Schwarz, H.; Borchert, A.; Bussfeld, D.; Quak, E.; Simshaeuser-Knaub, B.; Teigelkamp, S.; Behrens, F.; Vitzthum, F. Tests for the measurement of factor VII-activating protease (FSAP) activity and antigen levels in citrated plasma, their correlation to PCR testing, and utility for the detection of the Marburg I-polymorphism of FSAP (2008), Clin. Chem. Lab. Med., 46, 1109-1116.
[Muhl 2009] Muhl, L.; Hersemeyer, K.; Preissner, K.T.; Weimer, T.; Kanse, S.M. Structure-function analysis of factor VII activating protease (FSAP): sequence determinants for heparin binding and cellular functions (2009), FEBS Lett., 583, 1994-1998.
[Wasmuth 2009] Wasmuth, H.E.; Tag, C.G.; Van de Leur, E.; Hellerbrand, C.; Mueller, T.; Berg, T.; Puhl, G.; Neuhaus, P.; Samuel, D.; Trautwein, C.; Kanse, S.M.; Weiskirchen, R. The Marburg I variant (G534E) of the factor VII-activating protease determines liver fibrosis in hepatitis C infection by reduced proteolysis of platelet-derived growth factor BB (2009), Hepatology, 49, 775-780.
[Parahuleva 2010] Parahuleva, M.S.; Hoelschermann, H.; Erdogan, A.; Langanke, E.; Prickartz, I.; Parviz, B.; Weiskirchen, R.; Tillmanns, H.; Kanse, S.M. Factor Seven Activating Protease (FSAP) levels during normal pregnancy and in women using oral contraceptives (2010), Thromb. Res., 126, e36-e40.
[Kanse 2012] Kanse, S.M.; Declerck, P.J.; Ruf, W.; Broze, G.; Etscheid, M. Factor VII-activating protease promotes the proteolysis and inhibition of tissue factor pathway inhibitor (2012), Arterioscler. Thromb. Vasc. Biol., 32, 427-433.
[Yamamichi 2011] Yamamichi, S.; Fujiwara, Y.; Kikuchi, T.; Nishitani, M.; Matsushita, Y.; Hasumi, K. Extracellular histone induces plasma hyaluronan-binding protein (factor VII activating protease) activation in vivo (2011), Biochem. Biophys. Res. Commun., 409, 483-488.
[Yamamoto 2011] Yamamoto, E.; Nishimura, N.; Okada, K.; Sekido, C.; Yamamichi, S.; Hasumi, K. Inhibitors of autoactivation of plasma hyaluronan-binding protein (factor VII activating protease) (2011), Biol. Pharm. Bull., 34, 462-470.
[Sidelmann 2011] Sidelmann, J.J.; Skouby, S.O.; Kluft, C.; Winkler, U.; Vitzthum, F.; Schwarz, H.; Gram, J.; Jespersen, J. Plasma factor VII-activating protease is increased by oral contraceptives and induces factor VII activation in-vivo (2011), Thromb. Res., 128, e67-e72.
[Yoshida 2013] Yoshida, A.; Wang, Y.; Bae, I.; Cao, M.J.; Osatomi, K.; Hara, K. Molecular cloning and tissue distribution of hyaluronan binding protein 2 (HABP2) in red sea bream Pagrus major (2013), Comp. Biochem. Physiol. B, 165, 271-276.
[Sperling 2017] Sperling, C.; Maitz, M.F.; Grasso, S.; Werner, C.; Kanse, S.M. A positively charged surface triggers coagulation activation through factor VII activating protease (FSAP) (2017), ACS Appl. Mater. Interfaces, 9, 40107-40116 .
[Byskov 2017] Byskov, K.; Boettger, T.; Ruehle, P.F.; Nielsen, N.V.; Etscheid, M.; Kanse, S.M. Factor VII activating protease (FSAP) regulates the expression of inflammatory genes in vascular smooth muscle and endothelial cells (2017), Atherosclerosis, 265, 133-139 .
[Kara 2017] Kara, E.; Manna, D.; Loeset, G..; Schneider, E.L.; Craik, C.S; Kanse, S. Analysis of the substrate specificity of Factor VII activating protease (FSAP) and design of specific and sensitive peptide substrates (2017), Thromb. Haemost., 117, 1750-1760 .
[Grasso 2018] Grasso, S.; Neumann, A.; Lang, I.M.; Etscheid, M.; von Köckritz-Blickwede, M.; Kanse, S.M. Interaction of factor VII activating protease (FSAP) with neutrophil extracellular traps (NETs) (2018), Thromb. Res., 161, 36-42 .